One subsystem of iCstr1197FB23 (BioModels MODEL2304270003), a genome-scale metabolic model of Corynebacterium striatum: 22 reactions and 23 genes.

reaction | equation | compartment | EC | gene rule | PMID
Acetyl-CoA C-acetyltransferase | 2 Acetyl-CoA <=> Acetoacetyl-CoA + CoA | default | 2.3.1.9 | I6J27_13075 or I6J27_03700 | -
Catalase | 2 Hydrogen peroxide => 2 H2O + O2 | default | 1.11.1.21, 1.11.1.6 | I6J27_02035 | -
Formyl coa hydrolase | Formyl-CoA(4-) + H2O => CoA + Formate + H+ | default | 3.1.2.10 | I6J27_08755 | -
Formate dehydrogenase | Formate + NAD+ => CO2 + NADH | default | 1.2.1.2 | I6J27_00280 or (I6J27_11220 and I6J27_11225) | -
FORAMD | Formamide + H2O => Formate + Ammonium | default | 3.5.1.49 | - | -
Glycolaldehyde dehydrogenase | Glycolaldehyde + H2O + NAD+ => Glycolate + 2 H+ + NADH | default | 1.2.1.21 | I6J27_04585 | -
Glycolate oxidase | Glycolate + O2 => Glyoxylate + Hydrogen peroxide | default | 1.1.3.15 | I6J27_10950 | -
Glyoxalate carboligase | 2 Glyoxylate + H+ => 2 Hydroxy 3 oxopropanoate + CO2 | default | 4.1.1.47 | - | -
2 hydroxy 3 oxopropionate reductase  NAD | (R)-Glycerate + NAD+ <=> 2 Hydroxy 3 oxopropanoate + H+ + NADH | default | 1.1.1.60 | - | -
Glycolate dehydrogenase (NAD) | Glyoxylate + H+ + NADH => Glycolate + NAD+ | default | 1.1.1.26, 1.1.1.29, 1.1.1.79 | I6J27_00875 or I6J27_06305 | -
Glycolate dehydrogenase (NADP) | Glyoxylate + H+ + NADPH => Glycolate + NADP+ | default | 1.1.1.79 | I6J27_06305 | -
Glutamine synthetase | ATP + L-Glutamate + Ammonium => ADP + L-Glutamine + H+ + Phosphate | default | 6.3.1.2 | I6J27_07110 or I6J27_06985 | -
Hydroxypyruvate reductase (NADH) | H+ + Hydroxypyruvate + NADH => (R)-Glycerate + NAD+ | default | 1.1.1.26, 1.1.1.29, 1.1.1.81 | I6J27_06305 | -
Glycerate kinase | ATP + (R)-Glycerate => 3-Phospho-D-glycerate + ADP + H+ | default | 2.7.1.31 | I6J27_07650 | -
Glycerate kinase | ATP + (R)-Glycerate => D-Glycerate 2-phosphate + ADP + H+ | default | 2.7.1.165, 2.7.1.31 | I6J27_07650 | -
Hydroxypyruvate reductase (NADPH) | H+ + Hydroxypyruvate + NADPH => (R)-Glycerate + NADP+ | default | 1.1.1.79, 1.1.1.81 | I6J27_06305 | -
Malate dehydrogenase | L-Malate + NAD+ <=> H+ + NADH + Oxaloacetate | default | 1.1.1.299, 1.1.1.37 | I6J27_06200 or I6J27_06525 | -
Citrate synthase | Acetyl-CoA + H2O + Oxaloacetate => Citrate + CoA + H+ | default | 2.3.3.1, 2.3.3.16, 2.3.3.3 | I6J27_12170 | -
Propionyl-CoA carboxylase | ATP + Bicarbonate + Propanoyl-CoA => ADP + H+ + (S)-Methylmalonyl-CoA + Phosphate | default | 6.4.1.3 | I6J27_13245 and I6J27_13290 | -
Glycine hydroxymethyltransferase, reversible | L-Serine + 5,6,7,8-Tetrahydrofolate <=> Glycine + H2O + 5,10-Methylenetetrahydrofolate | default | 2.1.2.1 | I6J27_11415 | -
Glycine Cleavage System | Glycine + NAD+ + 5,6,7,8-Tetrahydrofolate => CO2 + 5,10-Methylenetetrahydrofolate + NADH + Ammonium | default | 1.4.4.2, 1.8.1.4, 2.1.2.10 | I6J27_07135 or I6J27_07140 or I6J27_07145 or (I6J27_07135 and I6J27_07145) | -
Glycine cleavage system, cytosol | CO2 + 5,10-Methylenetetrahydrofolate + NADH + Ammonium => Glycine + NAD+ + 5,6,7,8-Tetrahydrofolate | default | 1.4.4.2, 1.8.1.4, 2.1.2.10 | I6J27_07140 | -

Genes: I6J27_13075, I6J27_03700, I6J27_02035, I6J27_12170, I6J27_08755, I6J27_00280, I6J27_11220, I6J27_11225, I6J27_04585, I6J27_11415, I6J27_07110, I6J27_06985, I6J27_07650, I6J27_07135, I6J27_07140, I6J27_07145, I6J27_00875, I6J27_06305, I6J27_10950, I6J27_06200, I6J27_06525, I6J27_13245, I6J27_13290

Subsystem: Glyoxylate and dicarboxylate metabolism